IolR - Rhizobiales
Rhizobiales, RegPrecise 3

Biological process: Inositol utilization
Regulator family: LacI
Regulator type: Transcription factor
Regulation mode: repressor
Genomes: Mesorhizobium loti MAFF303099 (8 genes); Rhizobium etli CFN 42 (7 genes)
Most common sites: GTTTGCACCCGGTAGCAAAC, GTTTGCTACCGGGTGCAAAC, TTTTGCACCCGGTAGCATTC, GAATGCTACCGGGTGCAAAA, TTTTGCACCCGGTAGCAATC, GATTGCTACCGGGTGCAAAA

Regulated gene orthologs, most conserved first:
- iolK (Sugar ABC transporter, substrate-binding protein): 2 of 2 genomes (mll1004, RHE_CH02361)
- iolL (Sugar ABC transporter, inner membrane protein): 2 of 2 genomes (mll1003, RHE_CH02360)
- iolM (Sugar ABC transporter, ATP-binding protein): 2 of 2 genomes (mll1002, RHE_CH02359)
- hyi (Putative hydroxypyruvate isomerase): 2 of 2 genomes (mll1001, RHE_CH02358)
- iolG (Probable myo-inositol 2-dehydrogenase EC=1.1.1.18): 2 of 2 genomes (mll1000, RHE_CH02357)
- iolR (Transcriptional regulator of inositol utilization, LacI family): 2 of 2 genomes (mlr1005, RHE_CH02362)
- iolE (myo-inositol catabolism protein): 1 of 2 genomes (mlr1006)
